Organism: Homo sapiens
Source: PhosphoSitePlus regulatory sites

Modified sites with a known effect (5):
- S185 phosphorylation: WDSEDFGsPQKSCSP | function: protein degradation; molecular association, regulation; protein stabilization; ubiquitination; intracellular localization | process: cell cycle regulation | protein binding: PLK1 (induced) | PMID 20864540; 20890132
- S448 phosphorylation: QGYRERLsLLRSEVE | function: intracellular localization | process: cell cycle regulation | PMID 20864540
- K495 ubiquitylation: EKLTLALkENSRLQK | function: protein degradation | PMID 17403670
- S585 phosphorylation: RLPKNRHsPSWSPDG | function: intracellular localization | process: cell cycle regulation | PMID 20864540
- S589 phosphorylation: NRHSPSWsPDGRRRQ | function: protein degradation; ubiquitination; intracellular localization | PMID 20890132

Protein: NINL (ninein like)
Protein type: Cell cycle regulation; Microtubule-binding
UniProt: Q9Y2I6
